NDP (Norrie disease (pseudoglioma))
Signalling relations curated in SPIKE. Organism: Homo sapiens.

Downstream: NDP activates (+) FZD4 by physical interaction [Seitz 2010, PMID 20427659]